Phenformin
KEGG compound C07673
Also called: DBI

[Properties]
  Formula: C10H15N5
  Exact mass: 205.1327
  Mol weight: 205.26

[Comment]
  Same as: D08351

[Cross-references]
  CAS: 114-86-3
  PubChem: 9875
  PDB-CCD: 8CV[PDBj]
  NIKKAJI: J10.592I
